ADAMTS2: pathway-derived functional interactions
Reactome functional interaction network. Organism: Homo sapiens.

ADAMTS2 acts on [catalysis] COL11A1, COL11A2, COL1A1, COL1A2, COL24A1, COL27A1, COL2A1, COL3A1, COL5A1, COL5A2, COL5A3.